AT5G50020, putative S-acyltransferase (Arabidopsis thaliana)
============================================================

Lipid-related gene in the LIPID MAPS Proteome Database (LMP011041). Gene ID 835066. UniProt Q8VYS8.

Synonyms: MPF21.3; MPF21_3
Alternate names: putative S-acyltransferase
EC Number: 2.3.1.225
Catalytic Activity: Palmitoyl-CoA + [protein]-L-cysteine = [protein]-S-palmitoyl-L-cysteine + CoA.
Function: Palmitoyl acyltransferase. {ECO:0000250}.
Similarity: Belongs to the DHHC palmitoyltransferase family. {ECO:0000305}.
Similarity: Contains 1 DHHC-type zinc finger. {ECO:0000255 PROSITE-ProRule:PRU00067}.
Subcellular Location: Cell membrane {ECO:0000305}; Multi-pass membrane protein {ECO:0000305}.
Tissue Specificity: Mainly expressed in seeds. {ECO:0000269 PubMed:22968831}.
GO function: protein-cysteine S-palmitoyltransferase activity (IEA); zinc ion binding (IEA)
GO component: integral component of membrane (IEA); plasma membrane (IEA)
Domains: Zinc finger, DHHC-type, palmitoyltransferase